# spinocerebellar ataxia type 14

Organism: Homo sapiens
Source: PhosphoSitePlus disease-associated sites

Proteins with decreased modification (1):
- PRKCG (protein kinase C gamma): T655-p decreased (missense mutations of PKCG associated with familial SCA14 decrease phosphorylation of T514, T655, T674.); T514-p decreased (missense mutations of PKCG associated with familial SCA14 decrease phosphorylation of T514, T655, T674.); T674-p decreased (missense mutations of PKCG associated with familial SCA14 decrease phosphorylation of T514, T655, T674.); PMID 15964845
